Organism: Homo sapiens
Source: CORUM
Cell line: T-REx TM 293 Cells
Purification: fluorescent resonance energy transfer
Reference: PMID 22291025

Subunits (1):
- DRD3 (dopamine receptor D3): D(3) dopamine receptor

Complex: D3 dopamine receptor
Functional homomers and heteromers of dopamine D2L and D3 receptors co-exist at the cell surface (PMID: 22291025).
Synonyms: DRD3 homomer
Functions: G protein-coupled receptor signaling pathway; G protein-coupled dopamine receptor signaling pathway
Drugs: Amisulpride, a benzamide derivative, is an antipsychotic drug with a pharmacological profile distinct from that of classical neuroleptics such as haloperidol and from that of another benzamide, remoxipride. Amisulpride has presynaptic D2/D3 dopamine receptor antagonist activity and limbic selectivity. The pharmacological profile of amisulpride, characterized by a preferential blockade of effects involving presynaptic mechanisms and limbic structures, may explain the clinical efficacy of this drug against both negative and positive symptoms of schizophrenia and its low propensity to produce extrapyramidal side effects (PMID: 8996184). The D2/D3 agonist quinpirole, which induces receptor internalization in vitro, was administered at graded doses in non-human primates while imaging with simultaneous positron emission tomography (PET) and functional magnetic resonance imaging (fMRI). A pronounced temporal divergence between receptor occupancy and fMRI signal was observed: occupancy remained elevated while fMRI responded transiently. Analogous experiments with an D2/D3 antagonist (prochlorperazine) and a lower-affinity D2/D3 agonist (ropinirole) exhibited reduced temporal dissociation between occupancy and function, consistent with a mechanism of desensitization and internalization that depends upon drug efficacy and affinity (PMID: 26388148).
